Candidate Homo sapiens genes, from OCR of the figure and alias matching: NGF, MPI, EGF, CRKL, FGR, ELK1, FLNA, FOS, MAX, GCK, FAS, ECSIT

Caption: MAPK signaling pathway. MAPKs are expressed in all eukaryotic cells and are activated by diverse stimuli ranging from cytokines, growth factors, neurotransmitters, hormones, cellular stress, and cell adherence. The basic assembly of the MAPK pathway is a three-component module that includes three kinases that establish a sequential activation pathway comprising a MAPK kinase kinase (MKKK, MEKK, STE11, or STE13), MAPK kinase (MKK, MEK or STE7), and MAPK (green). The activated MAPK may translocate to the nucleus and bind to transcription factors (light blue). The mammalian MAPK can be subdivided into five families: ERK, p38, JNK, nml, and ERK5. Each MAPK family has distinct biological functions. Colored blocks correspond to proteins indentified in the S. mansoni predicted proteome and white blocks are mammals' proteins with no homologs in S. mansoni predicted proteome. The + signal represents protein activation and - signal protein inhibition by protein phosphatases (red colored proteins). S. mansoni has all representatives of ERK, p38, and JNK pathways including proteins of STE (MEK1/2, MKK), AGC (PKC and PKA), CaMK (MAPKAPK), TK (EGFR, FGFR), and TKL (Raf and TGFbeta-RI) groups.
Paper: Eukaryotic Protein Kinases (ePKs) of the Helminth Parasite Schistosoma mansoni. Luiza F Andrade, et al. BMC Genomics. 2011;12:215-215. PMC3117856, F3
Pathway figure: MAPK signaling pathway
